Drug: Quetiapine (INN)
KEGG drug D08456
Also called: Norsic (TN)

[Properties]
- Formula: C21H25N3O2S
- Exact mass: 383.1667
- Mol weight: 383.51

[Efficacy]
- Antipsychotic, Neuroleptic

[Targets]
- HTR2A
- DRD2

[Pathways of the targets]
- Neuroactive ligand-receptor interaction (hsa04080)
- Serotonergic synapse (hsa04726)
- Dopaminergic synapse (hsa04728)

[Metabolism]
- Enzyme: CYP3A4

[Class]
- Neuropsychiatric agent
- DG01478  Dopamine antagonist
- DG01474  Dopamine D2-receptor antagonist
- DG03200  Antipsychotic agent
- DG03064  Atypical antipsychotic
- Anti-allergic agent
- DG01557  Histamine receptor antagonist
- DG01482  Histamine receptor H1 antagonist
- Metabolizing enzyme substrate
- DG01633  CYP3A/CYP3A4 substrate
- DG02913  CYP3A4 substrate

[Classification]
- Anatomical Therapeutic Chemical (ATC) classification > N NERVOUS SYSTEM > N05 PSYCHOLEPTICS > N05A ANTIPSYCHOTICS > N05AH Diazepines, oxazepines, thiazepines and oxepines > N05AH04 Quetiapine
- Drug groups > Neuropsychiatric agent > DG01478  Dopamine antagonist > DG01474  Dopamine D2-receptor antagonist > DG00899  Quetiapine
- Drug groups > Neuropsychiatric agent > DG03200  Antipsychotic agent > DG03064  Atypical antipsychotic > DG00899  Quetiapine
- Drug groups > Anti-allergic agent > DG01557  Histamine receptor antagonist > DG01482  Histamine receptor H1 antagonist > DG00899  Quetiapine
- Drug groups > Metabolizing enzyme substrate > DG01633  CYP3A/CYP3A4 substrate > DG02913  CYP3A4 substrate > DG00899  Quetiapine
- Target-based classification of drugs > G Protein-coupled receptors > Rhodopsin family > Dopamine > DRD2
- Target-based classification of drugs > G Protein-coupled receptors > Rhodopsin family > Serotonin > HTR2A
- Drug metabolizing enzymes and transporters [br08309.html] > Drug metabolizing enzymes

[Comment]
- Multi-acting-receptor-targeting-antipsychotics (MARTA)
- Same as: C07397
- ATC code: N05AH04
- Chemical structure group: DG00899
- Product (DG00899): D00458<JP/US>

[Cross-references]
- CAS: 111974-69-7
- PubChem: 96025142
- ChEBI: 8707
- LigandBox: D08456
- J-GLOBAL: J386.371I
